Organism: Arabidopsis thaliana
Source: iPTMnet
Note: the organism is that of the substrates

Substrates (phosphorylation sites) (1):
- ACS7 (1-amino-cyclopropane-1-carboxylate synthase 7): S216 (RLIMS-P); S299 (RLIMS-P); T296 (RLIMS-P); PMID 23943848

Enzyme: CPK16
